HCN2 (hyperpolarization activated cyclic nucleotide-gated potassium channel 2)
Signalling relations curated in SPIKE. Organism: Homo sapiens.

Upstream: mir-133 inhibits (-) HCN2 [Luo 2008, PMID 18458081]
Upstream: mir-1 inhibits (-) HCN2 [Luo 2008, PMID 18458081]
Interacts with: GRB2 [PMID 17474147]; ABL1 [PMID 17474147]; SLK [PMID 17474147]; SRC [PMID 17474147]; MTTP [PMID 17474147]; FYN [PMID 17474147]; NCOA1 [PMID 17474147]